Appbp2 (MGI:MGI:1914134)
Organism: Mus musculus
Type: Gene Ontology causal activity model

Annotated activities:
- Appbp2 has microtubule binding [GO_REF:0000008]
- Appbp2 acts causally upstream of or within intracellular transport [GO_REF:0000008]
- Appbp2 has protein binding [PMID 19176879]
Other statements:
- Appbp2 (located in cytoplasmic vesicle membrane) [GO_REF:0000008]